4 (R)-lactate + 4 L-leucine + 4 S-adenosyl-L-methionine + 8 ATP = PF1022F + 8 AMP + 4 S-adenosyl-L-homocysteine + 8 diphosphate + 8 H(+)
Rhea reaction RHEA:68768

Participants:
- 4 x (R)-lactate: CHEBI:16004; formula C3H5O3, charge -1; SMILES C[C@@H](O)C(=O)[O-]
- 4 x L-leucine [L-leucine zwitterion]: CHEBI:57427; formula C6H13NO2, charge 0; SMILES CC(C)C[C@H]([NH3+])C(=O)[O-]
- 4 x S-adenosyl-L-methionine [S-adenosyl-L-methionine zwitterion]: CHEBI:59789; formula C15H23N6O5S, charge 1; SMILES C[S+](CC[C@H]([NH3+])C(=O)[O-])C[C@H]1O[C@@H](n2cnc3c(N)ncnc32)[C@H](O)[C@@H]1O
- 8 x ATP [ATP(4−)]: CHEBI:30616; formula C10H12N5O13P3, charge -4; SMILES Nc1ncnc2c1ncn2[C@@H]1O[C@H](COP(=O)([O-])OP(=O)([O-])OP(=O)([O-])[O-])[C@@H](O)[C@H]1O
- PF1022F: CHEBI:180465; formula C40H68N4O12, charge 0; SMILES CC(C)C[C@H]1C(=O)O[C@H](C)C(=O)N(C)[C@@H](CC(C)C)C(=O)O[C@H](C)C(=O)N(C)[C@@H](CC(C)C)C(=O)O[C@H](C)C(=O)N(C)[C@@H](CC(C)C)C(=O)O[C@H](C)C(=O)N1C
- 8 x AMP [adenosine 5'-monophosphate(2−)]: CHEBI:456215; formula C10H12N5O7P, charge -2; SMILES Nc1ncnc2c1ncn2[C@@H]1O[C@H](COP(=O)([O-])[O-])[C@@H](O)[C@H]1O
- 8 x diphosphate [diphosphate(3−)]: CHEBI:33019; formula HO7P2, charge -3; SMILES O=P([O-])([O-])OP(=O)([O-])O
- 8 x H(+) [hydron]: CHEBI:15378; formula H, charge 1; SMILES [H+]
- 4 x S-adenosyl-L-homocysteine [S-adenosyl-L-homocysteine zwitterion]: CHEBI:57856; formula C14H20N6O5S, charge 0; SMILES Nc1ncnc2c1ncn2[C@@H]1O[C@H](CSCC[C@H]([NH3+])C(=O)[O-])[C@@H](O)[C@H]1O
Reaction SMILES (left to right): C[C@@H](O)C(=O)[O-].C[C@@H](O)C(=O)[O-].C[C@@H](O)C(=O)[O-].C[C@@H](O)C(=O)[O-].CC(C)C[C@H]([NH3+])C(=O)[O-].CC(C)C[C@H]([NH3+])C(=O)[O-].CC(C)C[C@H]([NH3+])C(=O)[O-].CC(C)C[C@H]([NH3+])C(=O)[O-].C[S+](CC[C@H]([NH3+])C(=O)[O-])C[C@H]1O[C@@H](N2C=NC3=C2N=CN=C3N)[C@H](O)[C@@H]1O.C[S+](CC[C@H]([NH3+])C(=O)[O-])C[C@H]1O[C@@H](N2C=NC3=C2N=CN=C3N)[C@H](O)[C@@H]1O.C[S+](CC[C@H]([NH3+])C(=O)[O-])C[C@H]1O[C@@H](N2C=NC3=C2N=CN=C3N)[C@H](O)[C@@H]1O.C[S+](CC[C@H]([NH3+])C(=O)[O-])C[C@H]1O[C@@H](N2C=NC3=C2N=CN=C3N)[C@H](O)[C@@H]1O.NC1=NC=NC2=C1N=CN2[C@@H]1O[C@H](COP(=O)([O-])OP(=O)([O-])OP(=O)([O-])[O-])[C@@H](O)[C@H]1O.NC1=NC=NC2=C1N=CN2[C@@H]1O[C@H](COP(=O)([O-])OP(=O)([O-])OP(=O)([O-])[O-])[C@@H](O)[C@H]1O.NC1=NC=NC2=C1N=CN2[C@@H]1O[C@H](COP(=O)([O-])OP(=O)([O-])OP(=O)([O-])[O-])[C@@H](O)[C@H]1O.NC1=NC=NC2=C1N=CN2[C@@H]1O[C@H](COP(=O)([O-])OP(=O)([O-])OP(=O)([O-])[O-])[C@@H](O)[C@H]1O.NC1=NC=NC2=C1N=CN2[C@@H]1O[C@H](COP(=O)([O-])OP(=O)([O-])OP(=O)([O-])[O-])[C@@H](O)[C@H]1O.NC1=NC=NC2=C1N=CN2[C@@H]1O[C@H](COP(=O)([O-])OP(=O)([O-])OP(=O)([O-])[O-])[C@@H](O)[C@H]1O.NC1=NC=NC2=C1N=CN2[C@@H]1O[C@H](COP(=O)([O-])OP(=O)([O-])OP(=O)([O-])[O-])[C@@H](O)[C@H]1O.NC1=NC=NC2=C1N=CN2[C@@H]1O[C@H](COP(=O)([O-])OP(=O)([O-])OP(=O)([O-])[O-])[C@@H](O)[C@H]1O>>CC(C)C[C@H]1C(=O)O[C@H](C)C(=O)N(C)[C@@H](CC(C)C)C(=O)O[C@H](C)C(=O)N(C)[C@@H](CC(C)C)C(=O)O[C@H](C)C(=O)N(C)[C@@H](CC(C)C)C(=O)O[C@H](C)C(=O)N1C.NC1=NC=NC2=C1N=CN2[C@@H]1O[C@H](COP(=O)([O-])[O-])[C@@H](O)[C@H]1O.NC1=NC=NC2=C1N=CN2[C@@H]1O[C@H](COP(=O)([O-])[O-])[C@@H](O)[C@H]1O.NC1=NC=NC2=C1N=CN2[C@@H]1O[C@H](COP(=O)([O-])[O-])[C@@H](O)[C@H]1O.NC1=NC=NC2=C1N=CN2[C@@H]1O[C@H](COP(=O)([O-])[O-])[C@@H](O)[C@H]1O.NC1=NC=NC2=C1N=CN2[C@@H]1O[C@H](COP(=O)([O-])[O-])[C@@H](O)[C@H]1O.NC1=NC=NC2=C1N=CN2[C@@H]1O[C@H](COP(=O)([O-])[O-])[C@@H](O)[C@H]1O.NC1=NC=NC2=C1N=CN2[C@@H]1O[C@H](COP(=O)([O-])[O-])[C@@H](O)[C@H]1O.NC1=NC=NC2=C1N=CN2[C@@H]1O[C@H](COP(=O)([O-])[O-])[C@@H](O)[C@H]1O.NC1=NC=NC2=C1N=CN2[C@@H]1O[C@H](CSCC[C@H]([NH3+])C(=O)[O-])[C@@H](O)[C@H]1O.NC1=NC=NC2=C1N=CN2[C@@H]1O[C@H](CSCC[C@H]([NH3+])C(=O)[O-])[C@@H](O)[C@H]1O.NC1=NC=NC2=C1N=CN2[C@@H]1O[C@H](CSCC[C@H]([NH3+])C(=O)[O-])[C@@H](O)[C@H]1O.NC1=NC=NC2=C1N=CN2[C@@H]1O[C@H](CSCC[C@H]([NH3+])C(=O)[O-])[C@@H](O)[C@H]1O.O=P([O-])([O-])OP(=O)([O-])O.O=P([O-])([O-])OP(=O)([O-])O.O=P([O-])([O-])OP(=O)([O-])O.O=P([O-])([O-])OP(=O)([O-])O.O=P([O-])([O-])OP(=O)([O-])O.O=P([O-])([O-])OP(=O)([O-])O.O=P([O-])([O-])OP(=O)([O-])O.O=P([O-])([O-])OP(=O)([O-])O.[H+].[H+].[H+].[H+].[H+].[H+].[H+].[H+]
Status: approved, chemically balanced.
Comment: This reaction starts by the activation of the substrate by ATP to form substrate-adenylate. The second step is the ligation of the substrate to the carrier domain of the NRPS (nonribosomal peptide synthetase) enzyme followed by elongation and cyclisation to form the product.

Enzymes curated in Swiss-Prot (1 proteins, 1 organisms):
- Rosellinia sp. (Mycelia sterilia): PF 1022-synthetase (P9WEP7; physiological direction left-to-right; experimental; PMID:10751395)

Literature: PMID:10751395, PMID:19072825
